Regulator: TNK1
Type: protein
Organism: Homo sapiens
Identifier: Q13470
Protein name: Non-receptor tyrosine-protein kinase TNK1

Targets:
- TNK1 up-regulates the quantity of PLCG1 by binding. PMID 10873601
- TNK1 up-regulates the activity of TNK1 by phosphorylation at Tyr277. PMID 36334623